Reaction: ambiguine H (MNXM102658) + 2-oxoglutarate (MNXM1368744) + H(+) (MNXM1) + O2 (MNXM735438) + chloride (MNXM735978) = CO2 (MNXM13) + succinate (MNXM25) + ambiguine A (MNXM818777) + H2O (WATER)
Mass and charge balanced.
Compounds:
- ambiguine H (MNXM102658; chebi:65400), C26H32N2, charge 0, SMILES [C-]#[N+][C@@H]1[C@@H]2C3=C(C(C)(C)C=C)NC4=C3C(=CC=C4)C(C)(C)[C@H]2CC[C@]1(C)C=C
- 2-oxoglutarate (MNXM1368744; chebi:16810), C5H4O5, charge -2, SMILES O=C([O-])CCC(=O)C(=O)[O-]
- H(+) (MNXM1; mnx:PROTON), H, charge 1, SMILES [H+]
- O2 (MNXM735438; chebi:15379), O2, charge 0, SMILES O=O
- chloride (MNXM735978; chebi:17996), Cl, charge -1, SMILES [Cl-]
- CO2 (MNXM13; chebi:16526), CO2, charge 0, SMILES O=C=O
- succinate (MNXM25; chebi:30031), C4H4O4, charge -2, SMILES O=C([O-])CCC(=O)[O-]
- ambiguine A (MNXM818777; chebi:229592), C26H31ClN2, charge 0, SMILES [C-]#[N+][C@@H]1[C@@H]2C3=C(C(C)(C)C=C)NC4=C3C(=CC=C4)C(C)(C)[C@H]2C[C@@H](Cl)[C@]1(C)C=C
- H2O (WATER; mnx:WATER), H2O, charge 0, SMILES [H]O[H]

The same reaction in each source database:
- MetaCyc: ambiguine H + 2-oxoglutarate + dioxygen + chloride + H+ => ambiguine A + succinate + CO2 + H2O

Names: hapalindole-type alkaloid chlorinase
EC numbers: 1.14.20.14 (hapalindole-type alkaloid chlorinase)
Source identifiers: MetaCyc RXN-19286
MetaNetX MNXR164257
